Glycerol-3-phosphate dehydrogenase [NAD+] 1 (GPD1, YDL022W, UniProt Q00055)

Organism: Saccharomyces cerevisiae S288C
EC: 1.1.1.8
Location: Cytoplasm. Peroxisome
General function: Involved in oxidoreductase activity
Specific function: Catalyzes the production and accumulation of glycerol during hyperosmotic stress conditions. Glycerol acts as a osmoregulator that prevents loss of water and turgor of the cells

Reactions:
Glycerone phosphate + NADH + hydron => NAD + Glycerol 3-phosphate

Pathways:
Choline metabolism (PW002494); Glycerophospholipid metabolism (PW002493); Stress-activated signalling pathways: high osmolarity test 1 (PW002773); Glycerophospholipid metabolism (ec00564)

Metabolites:
Glycerol 3-phosphate; NAD; NADH; Dihydroxyacetone phosphate; hydron; Glycerone phosphate

Gene Ontology:
Component: intracellular part; macromolecular complex; cytoplasm; protein complex; glycerol-3-phosphate dehydrogenase complex; cell part
Function: nucleotide binding; identical protein binding; oxidoreductase activity; protein homodimerization activity; glycerol-3-phosphate dehydrogenase [NAD+] activity; cofactor binding; oxidoreductase activity, acting on CH-OH group of donors; catalytic activity; oxidoreductase activity, acting on the CH-OH group of donors, NAD or NADP as acceptor; protein binding; binding; NAD or NADH binding; coenzyme binding
Process: oxidation reduction; small molecule metabolic process; glycerol-3-phosphate catabolic process; alcohol metabolic process; glycerol-3-phosphate metabolic process; polyol metabolic process; alditol metabolic process; glycerol metabolic process; metabolic process; primary metabolic process; carbohydrate metabolic process

References:
PMID 7934860, PMID 8196651, PMID 7961476, PMID 9169867, PMID 1676389, PMID 8935650, PMID 11875433, PMID 14562095, PMID 14562106, PMID 15210723, PMID 15773992, PMID 17330950, PMID 17563356, PMID 18407956